Source: MiMeDB, the Microbial Metabolites Database

## Reactions (main precursor => main product)
CL(15:1(11Z)/15:1(11Z)/15:1(11Z)/25:1(9Z)) => 2-MLCL(15:1(11Z)/0:0/15:1(11Z)/25:1(9Z)); enzyme: Cardiolipin-specific deacylase 1, mitochondrial; found in 2 microbes, among them Saccharomyces cerevisiae, Schizosaccharomyces pombe; source RHEA
CL(15:1(11Z)/15:1(11Z)/15:1(11Z)/27:0) => 2-MLCL(15:1(11Z)/0:0/15:1(11Z)/27:0); enzyme: Cardiolipin-specific deacylase 1, mitochondrial; found in 2 microbes, among them Saccharomyces cerevisiae, Schizosaccharomyces pombe; source RHEA
CL(15:1(11Z)/15:1(11Z)/15:1(11Z)/27:1(11Z)) => 2-MLCL(15:1(11Z)/0:0/15:1(11Z)/27:1(11Z)); enzyme: Cardiolipin-specific deacylase 1, mitochondrial; found in 2 microbes, among them Saccharomyces cerevisiae, Schizosaccharomyces pombe; source RHEA
CL(15:1(11Z)/15:1(11Z)/15:1(11Z)/27:1(9Z)) => 2-MLCL(15:1(11Z)/0:0/15:1(11Z)/27:1(9Z)); enzyme: Cardiolipin-specific deacylase 1, mitochondrial; found in 2 microbes, among them Saccharomyces cerevisiae, Schizosaccharomyces pombe; source RHEA
CL(15:1(11Z)/15:1(11Z)/15:1(9Z)/15:1(11Z)) => 2-MLCL(15:1(11Z)/0:0/15:1(9Z)/15:1(9Z)); enzyme: Cardiolipin-specific deacylase 1, mitochondrial; found in 2 microbes, among them Saccharomyces cerevisiae, Schizosaccharomyces pombe; source RHEA
CL(15:1(11Z)/15:1(11Z)/15:1(9Z)/15:1(9Z)) => 2-MLCL(15:1(11Z)/0:0/15:1(9Z)/15:1(9Z)); enzyme: Cardiolipin-specific deacylase 1, mitochondrial; found in 2 microbes, among them Saccharomyces cerevisiae, Schizosaccharomyces pombe; source RHEA
CL(15:1(11Z)/15:1(11Z)/15:1(9Z)/23:1(11Z)) => 2-MLCL(15:1(11Z)/0:0/15:1(9Z)/23:1(11Z)); enzyme: Cardiolipin-specific deacylase 1, mitochondrial; found in 2 microbes, among them Saccharomyces cerevisiae, Schizosaccharomyces pombe; source RHEA
CL(15:1(11Z)/15:1(11Z)/15:1(9Z)/23:1(9Z)) => 2-MLCL(15:1(11Z)/0:0/15:1(9Z)/23:1(9Z)); enzyme: Cardiolipin-specific deacylase 1, mitochondrial; found in 2 microbes, among them Saccharomyces cerevisiae, Schizosaccharomyces pombe; source RHEA
CL(15:1(11Z)/15:1(11Z)/15:1(9Z)/25:0) => 2-MLCL(15:1(11Z)/0:0/15:1(9Z)/25:0); enzyme: Cardiolipin-specific deacylase 1, mitochondrial; found in 2 microbes, among them Saccharomyces cerevisiae, Schizosaccharomyces pombe; source RHEA
CL(15:1(11Z)/15:1(11Z)/15:1(9Z)/25:1(11Z)) => 2-MLCL(15:1(11Z)/0:0/15:1(9Z)/25:1(11Z)); enzyme: Cardiolipin-specific deacylase 1, mitochondrial; found in 2 microbes, among them Saccharomyces cerevisiae, Schizosaccharomyces pombe; source RHEA
CL(15:1(11Z)/15:1(11Z)/15:1(9Z)/25:1(9Z)) => 2-MLCL(15:1(11Z)/0:0/15:1(9Z)/25:1(9Z)); enzyme: Cardiolipin-specific deacylase 1, mitochondrial; found in 2 microbes, among them Saccharomyces cerevisiae, Schizosaccharomyces pombe; source RHEA
CL(15:1(11Z)/15:1(11Z)/15:1(9Z)/27:0) => 2-MLCL(15:1(11Z)/0:0/15:1(9Z)/27:0); enzyme: Cardiolipin-specific deacylase 1, mitochondrial; found in 2 microbes, among them Saccharomyces cerevisiae, Schizosaccharomyces pombe; source RHEA
CL(15:1(11Z)/15:1(11Z)/15:1(9Z)/27:1(11Z)) => 2-MLCL(15:1(11Z)/0:0/15:1(9Z)/27:1(11Z)); enzyme: Cardiolipin-specific deacylase 1, mitochondrial; found in 2 microbes, among them Saccharomyces cerevisiae, Schizosaccharomyces pombe; source RHEA
CL(15:1(11Z)/15:1(11Z)/15:1(9Z)/27:1(9Z)) => 2-MLCL(15:1(11Z)/0:0/15:1(9Z)/27:1(9Z)); enzyme: Cardiolipin-specific deacylase 1, mitochondrial; found in 2 microbes, among them Saccharomyces cerevisiae, Schizosaccharomyces pombe; source RHEA
CL(15:1(11Z)/15:1(11Z)/16:0/16:1(11Z)) => 2-MLCL(15:1(11Z)/0:0/16:0/16:1(11Z)); enzyme: Cardiolipin-specific deacylase 1, mitochondrial; found in 2 microbes, among them Saccharomyces cerevisiae, Schizosaccharomyces pombe; source RHEA
CL(15:1(11Z)/15:1(11Z)/16:0/16:1(9Z)) => 2-MLCL(15:1(11Z)/0:0/16:0/16:1(9Z)); enzyme: Cardiolipin-specific deacylase 1, mitochondrial; found in 2 microbes, among them Saccharomyces cerevisiae, Schizosaccharomyces pombe; source RHEA
CL(15:1(11Z)/15:1(11Z)/16:0/18:0) => 2-MLCL(15:1(11Z)/0:0/16:0/18:0); enzyme: Cardiolipin-specific deacylase 1, mitochondrial; found in 2 microbes, among them Saccharomyces cerevisiae, Schizosaccharomyces pombe; source RHEA
CL(15:1(11Z)/15:1(11Z)/16:0/18:1(11Z)) => 2-MLCL(15:1(11Z)/0:0/16:0/18:1(11Z)); enzyme: Cardiolipin-specific deacylase 1, mitochondrial; found in 2 microbes, among them Saccharomyces cerevisiae, Schizosaccharomyces pombe; source RHEA
CL(15:1(11Z)/15:1(11Z)/16:0/18:1(9Z)) => 2-MLCL(15:1(11Z)/0:0/16:0/18:1(9Z)); enzyme: Cardiolipin-specific deacylase 1, mitochondrial; found in 2 microbes, among them Saccharomyces cerevisiae, Schizosaccharomyces pombe; source RHEA
CL(15:1(11Z)/15:1(11Z)/16:0/20:0) => 2-MLCL(15:1(11Z)/0:0/16:0/20:0); enzyme: Cardiolipin-specific deacylase 1, mitochondrial; found in 2 microbes, among them Saccharomyces cerevisiae, Schizosaccharomyces pombe; source RHEA
CL(15:1(11Z)/15:1(11Z)/16:0/20:1(11Z)) => 2-MLCL(15:1(11Z)/0:0/16:0/20:1(11Z)); enzyme: Cardiolipin-specific deacylase 1, mitochondrial; found in 2 microbes, among them Saccharomyces cerevisiae, Schizosaccharomyces pombe; source RHEA
CL(15:1(11Z)/15:1(11Z)/16:0/20:1(13Z)) => 2-MLCL(15:1(11Z)/0:0/16:0/20:1(13Z)); enzyme: Cardiolipin-specific deacylase 1, mitochondrial; found in 2 microbes, among them Saccharomyces cerevisiae, Schizosaccharomyces pombe; source RHEA
CL(15:1(11Z)/15:1(11Z)/16:0/22:0) => 2-MLCL(15:1(11Z)/0:0/16:0/22:0); enzyme: Cardiolipin-specific deacylase 1, mitochondrial; found in 2 microbes, among them Saccharomyces cerevisiae, Schizosaccharomyces pombe; source RHEA
CL(15:1(11Z)/15:1(11Z)/16:0/22:1(11Z)) => 2-MLCL(15:1(11Z)/0:0/16:0/22:1(11Z)); enzyme: Cardiolipin-specific deacylase 1, mitochondrial; found in 2 microbes, among them Saccharomyces cerevisiae, Schizosaccharomyces pombe; source RHEA
CL(15:1(11Z)/15:1(11Z)/16:0/22:1(9Z)) => 2-MLCL(15:1(11Z)/0:0/16:0/22:1(9Z)); enzyme: Cardiolipin-specific deacylase 1, mitochondrial; found in 2 microbes, among them Saccharomyces cerevisiae, Schizosaccharomyces pombe; source RHEA
CL(15:1(11Z)/15:1(11Z)/16:0/24:0) => 2-MLCL(15:1(11Z)/0:0/16:0/24:0); enzyme: Cardiolipin-specific deacylase 1, mitochondrial; found in 2 microbes, among them Saccharomyces cerevisiae, Schizosaccharomyces pombe; source RHEA
CL(15:1(11Z)/15:1(11Z)/16:0/24:1(11Z)) => 2-MLCL(15:1(11Z)/0:0/16:0/24:1(11Z)); enzyme: Cardiolipin-specific deacylase 1, mitochondrial; found in 2 microbes, among them Saccharomyces cerevisiae, Schizosaccharomyces pombe; source RHEA
CL(15:1(11Z)/15:1(11Z)/16:0/24:1(9Z)) => 2-MLCL(15:1(11Z)/0:0/16:0/24:1(9Z)); enzyme: Cardiolipin-specific deacylase 1, mitochondrial; found in 2 microbes, among them Saccharomyces cerevisiae, Schizosaccharomyces pombe; source RHEA
CL(15:1(11Z)/15:1(11Z)/16:0/26:0) => 2-MLCL(15:1(11Z)/0:0/16:0/26:0); enzyme: Cardiolipin-specific deacylase 1, mitochondrial; found in 2 microbes, among them Saccharomyces cerevisiae, Schizosaccharomyces pombe; source RHEA
CL(15:1(11Z)/15:1(11Z)/16:0/26:1(11Z)) => 2-MLCL(15:1(11Z)/0:0/16:0/26:1(11Z)); enzyme: Cardiolipin-specific deacylase 1, mitochondrial; found in 2 microbes, among them Saccharomyces cerevisiae, Schizosaccharomyces pombe; source RHEA
CL(15:1(11Z)/15:1(11Z)/16:1(11Z)/18:0) => 2-MLCL(15:1(11Z)/0:0/16:1(11Z)/18:0); enzyme: Cardiolipin-specific deacylase 1, mitochondrial; found in 2 microbes, among them Saccharomyces cerevisiae, Schizosaccharomyces pombe; source RHEA
CL(15:1(11Z)/15:1(11Z)/16:1(11Z)/18:1(11Z)) => 2-MLCL(15:1(11Z)/0:0/16:1(11Z)/18:1(11Z)); enzyme: Cardiolipin-specific deacylase 1, mitochondrial; found in 2 microbes, among them Saccharomyces cerevisiae, Schizosaccharomyces pombe; source RHEA
CL(15:1(11Z)/15:1(11Z)/16:1(11Z)/18:1(9Z)) => 2-MLCL(15:1(11Z)/0:0/16:1(11Z)/18:1(9Z)); enzyme: Cardiolipin-specific deacylase 1, mitochondrial; found in 2 microbes, among them Saccharomyces cerevisiae, Schizosaccharomyces pombe; source RHEA
CL(15:1(11Z)/15:1(11Z)/16:1(11Z)/20:0) => 2-MLCL(15:1(11Z)/0:0/16:1(11Z)/20:0); enzyme: Cardiolipin-specific deacylase 1, mitochondrial; found in 2 microbes, among them Saccharomyces cerevisiae, Schizosaccharomyces pombe; source RHEA
CL(15:1(11Z)/15:1(11Z)/16:1(11Z)/20:1(11Z)) => 2-MLCL(15:1(11Z)/0:0/16:1(11Z)/20:1(11Z)); enzyme: Cardiolipin-specific deacylase 1, mitochondrial; found in 2 microbes, among them Saccharomyces cerevisiae, Schizosaccharomyces pombe; source RHEA
CL(15:1(11Z)/15:1(11Z)/16:1(11Z)/20:1(13Z)) => 2-MLCL(15:1(11Z)/0:0/16:1(11Z)/20:1(13Z)); enzyme: Cardiolipin-specific deacylase 1, mitochondrial; found in 2 microbes, among them Saccharomyces cerevisiae, Schizosaccharomyces pombe; source RHEA
CL(15:1(11Z)/15:1(11Z)/16:1(11Z)/22:0) => 2-MLCL(15:1(11Z)/0:0/16:1(11Z)/22:0); enzyme: Cardiolipin-specific deacylase 1, mitochondrial; found in 2 microbes, among them Saccharomyces cerevisiae, Schizosaccharomyces pombe; source RHEA
CL(15:1(11Z)/15:1(11Z)/16:1(11Z)/22:1(11Z)) => 2-MLCL(15:1(11Z)/0:0/16:1(11Z)/22:1(11Z)); enzyme: Cardiolipin-specific deacylase 1, mitochondrial; found in 2 microbes, among them Saccharomyces cerevisiae, Schizosaccharomyces pombe; source RHEA
CL(15:1(11Z)/15:1(11Z)/16:1(11Z)/22:1(9Z)) => 2-MLCL(15:1(11Z)/0:0/16:1(11Z)/22:1(9Z)); enzyme: Cardiolipin-specific deacylase 1, mitochondrial; found in 2 microbes, among them Saccharomyces cerevisiae, Schizosaccharomyces pombe; source RHEA
CL(15:1(11Z)/15:1(11Z)/16:1(11Z)/24:0) => 2-MLCL(15:1(11Z)/0:0/16:1(11Z)/24:0); enzyme: Cardiolipin-specific deacylase 1, mitochondrial; found in 2 microbes, among them Saccharomyces cerevisiae, Schizosaccharomyces pombe; source RHEA
CL(15:1(11Z)/15:1(11Z)/16:1(11Z)/24:1(11Z)) => 2-MLCL(15:1(11Z)/0:0/16:1(11Z)/24:1(11Z)); enzyme: Cardiolipin-specific deacylase 1, mitochondrial; found in 2 microbes, among them Saccharomyces cerevisiae, Schizosaccharomyces pombe; source RHEA
CL(15:1(11Z)/15:1(11Z)/16:1(11Z)/24:1(9Z)) => 2-MLCL(15:1(11Z)/0:0/16:1(11Z)/24:1(9Z)); enzyme: Cardiolipin-specific deacylase 1, mitochondrial; found in 2 microbes, among them Saccharomyces cerevisiae, Schizosaccharomyces pombe; source RHEA
CL(15:1(11Z)/15:1(11Z)/16:1(11Z)/26:0) => 2-MLCL(15:1(11Z)/0:0/16:1(11Z)/26:0); enzyme: Cardiolipin-specific deacylase 1, mitochondrial; found in 2 microbes, among them Saccharomyces cerevisiae, Schizosaccharomyces pombe; source RHEA
CL(15:1(11Z)/15:1(11Z)/16:1(11Z)/26:1(11Z)) => 2-MLCL(15:1(11Z)/0:0/16:1(11Z)/26:1(11Z)); enzyme: Cardiolipin-specific deacylase 1, mitochondrial; found in 2 microbes, among them Saccharomyces cerevisiae, Schizosaccharomyces pombe; source RHEA
CL(15:1(11Z)/15:1(11Z)/16:1(9Z)/18:0) => 2-MLCL(15:1(11Z)/0:0/16:1(9Z)/18:0); enzyme: Cardiolipin-specific deacylase 1, mitochondrial; found in 2 microbes, among them Saccharomyces cerevisiae, Schizosaccharomyces pombe; source RHEA
CL(15:1(11Z)/15:1(11Z)/16:1(9Z)/18:1(11Z)) => 2-MLCL(15:1(11Z)/0:0/16:1(9Z)/18:1(11Z)); enzyme: Cardiolipin-specific deacylase 1, mitochondrial; found in 2 microbes, among them Saccharomyces cerevisiae, Schizosaccharomyces pombe; source RHEA
CL(15:1(11Z)/15:1(11Z)/16:1(9Z)/18:1(9Z)) => 2-MLCL(15:1(11Z)/0:0/16:1(9Z)/18:1(9Z)); enzyme: Cardiolipin-specific deacylase 1, mitochondrial; found in 2 microbes, among them Saccharomyces cerevisiae, Schizosaccharomyces pombe; source RHEA
CL(15:1(11Z)/15:1(11Z)/16:1(9Z)/20:0) => 2-MLCL(15:1(11Z)/0:0/16:1(9Z)/20:0); enzyme: Cardiolipin-specific deacylase 1, mitochondrial; found in 2 microbes, among them Saccharomyces cerevisiae, Schizosaccharomyces pombe; source RHEA
CL(15:1(11Z)/15:1(11Z)/16:1(9Z)/20:1(11Z)) => 2-MLCL(15:1(11Z)/0:0/16:1(9Z)/20:1(11Z)); enzyme: Cardiolipin-specific deacylase 1, mitochondrial; found in 2 microbes, among them Saccharomyces cerevisiae, Schizosaccharomyces pombe; source RHEA
CL(15:1(11Z)/15:1(11Z)/16:1(9Z)/20:1(13Z)) => 2-MLCL(15:1(11Z)/0:0/16:1(9Z)/20:1(13Z)); enzyme: Cardiolipin-specific deacylase 1, mitochondrial; found in 2 microbes, among them Saccharomyces cerevisiae, Schizosaccharomyces pombe; source RHEA
CL(15:1(11Z)/15:1(11Z)/16:1(9Z)/22:0) => 2-MLCL(15:1(11Z)/0:0/16:1(9Z)/22:0); enzyme: Cardiolipin-specific deacylase 1, mitochondrial; found in 2 microbes, among them Saccharomyces cerevisiae, Schizosaccharomyces pombe; source RHEA
CL(15:1(11Z)/15:1(11Z)/16:1(9Z)/22:1(11Z)) => 2-MLCL(15:1(11Z)/0:0/16:1(9Z)/22:1(11Z)); enzyme: Cardiolipin-specific deacylase 1, mitochondrial; found in 2 microbes, among them Saccharomyces cerevisiae, Schizosaccharomyces pombe; source RHEA
CL(15:1(11Z)/15:1(11Z)/16:1(9Z)/22:1(9Z)) => 2-MLCL(15:1(11Z)/0:0/16:1(9Z)/22:1(9Z)); enzyme: Cardiolipin-specific deacylase 1, mitochondrial; found in 2 microbes, among them Saccharomyces cerevisiae, Schizosaccharomyces pombe; source RHEA
CL(15:1(11Z)/15:1(11Z)/16:1(9Z)/24:0) => 2-MLCL(15:1(11Z)/0:0/16:1(9Z)/24:0); enzyme: Cardiolipin-specific deacylase 1, mitochondrial; found in 2 microbes, among them Saccharomyces cerevisiae, Schizosaccharomyces pombe; source RHEA
CL(15:1(11Z)/15:1(11Z)/16:1(9Z)/24:1(11Z)) => 2-MLCL(15:1(11Z)/0:0/16:1(9Z)/24:1(11Z)); enzyme: Cardiolipin-specific deacylase 1, mitochondrial; found in 2 microbes, among them Saccharomyces cerevisiae, Schizosaccharomyces pombe; source RHEA
CL(15:1(11Z)/15:1(11Z)/16:1(9Z)/24:1(9Z)) => 2-MLCL(15:1(11Z)/0:0/16:1(9Z)/24:1(9Z)); enzyme: Cardiolipin-specific deacylase 1, mitochondrial; found in 2 microbes, among them Saccharomyces cerevisiae, Schizosaccharomyces pombe; source RHEA
CL(15:1(11Z)/15:1(11Z)/16:1(9Z)/26:0) => 2-MLCL(15:1(11Z)/0:0/16:1(9Z)/26:0); enzyme: Cardiolipin-specific deacylase 1, mitochondrial; found in 2 microbes, among them Saccharomyces cerevisiae, Schizosaccharomyces pombe; source RHEA
CL(15:1(11Z)/15:1(11Z)/16:1(9Z)/26:1(11Z)) => 2-MLCL(15:1(11Z)/0:0/16:1(9Z)/26:1(11Z)); enzyme: Cardiolipin-specific deacylase 1, mitochondrial; found in 2 microbes, among them Saccharomyces cerevisiae, Schizosaccharomyces pombe; source RHEA
CL(15:1(11Z)/15:1(11Z)/18:0/18:1(11Z)) => 2-MLCL(15:1(11Z)/0:0/18:0/18:1(11Z)); enzyme: Cardiolipin-specific deacylase 1, mitochondrial; found in 2 microbes, among them Saccharomyces cerevisiae, Schizosaccharomyces pombe; source RHEA
CL(15:1(11Z)/15:1(11Z)/18:0/18:1(9Z)) => 2-MLCL(15:1(11Z)/0:0/18:0/18:1(9Z)); enzyme: Cardiolipin-specific deacylase 1, mitochondrial; found in 2 microbes, among them Saccharomyces cerevisiae, Schizosaccharomyces pombe; source RHEA
CL(15:1(11Z)/15:1(11Z)/18:0/20:0) => 2-MLCL(15:1(11Z)/0:0/18:0/20:0); enzyme: Cardiolipin-specific deacylase 1, mitochondrial; found in 2 microbes, among them Saccharomyces cerevisiae, Schizosaccharomyces pombe; source RHEA
CL(15:1(11Z)/15:1(11Z)/18:0/20:1(11Z)) => 2-MLCL(15:1(11Z)/0:0/18:0/20:1(11Z)); enzyme: Cardiolipin-specific deacylase 1, mitochondrial; found in 2 microbes, among them Saccharomyces cerevisiae, Schizosaccharomyces pombe; source RHEA
CL(15:1(11Z)/15:1(11Z)/18:0/20:1(13Z)) => 2-MLCL(15:1(11Z)/0:0/18:0/20:1(13Z)); enzyme: Cardiolipin-specific deacylase 1, mitochondrial; found in 2 microbes, among them Saccharomyces cerevisiae, Schizosaccharomyces pombe; source RHEA
CL(15:1(11Z)/15:1(11Z)/18:0/22:0) => 2-MLCL(15:1(11Z)/0:0/18:0/22:0); enzyme: Cardiolipin-specific deacylase 1, mitochondrial; found in 2 microbes, among them Saccharomyces cerevisiae, Schizosaccharomyces pombe; source RHEA
CL(15:1(11Z)/15:1(11Z)/18:0/22:1(11Z)) => 2-MLCL(15:1(11Z)/0:0/18:0/22:1(11Z)); enzyme: Cardiolipin-specific deacylase 1, mitochondrial; found in 2 microbes, among them Saccharomyces cerevisiae, Schizosaccharomyces pombe; source RHEA
CL(15:1(11Z)/15:1(11Z)/18:0/22:1(9Z)) => 2-MLCL(15:1(11Z)/0:0/18:0/22:1(9Z)); enzyme: Cardiolipin-specific deacylase 1, mitochondrial; found in 2 microbes, among them Saccharomyces cerevisiae, Schizosaccharomyces pombe; source RHEA
CL(15:1(11Z)/15:1(11Z)/18:0/24:0) => 2-MLCL(15:1(11Z)/0:0/18:0/24:0); enzyme: Cardiolipin-specific deacylase 1, mitochondrial; found in 2 microbes, among them Saccharomyces cerevisiae, Schizosaccharomyces pombe; source RHEA
CL(15:1(11Z)/15:1(11Z)/18:0/24:1(11Z)) => 2-MLCL(15:1(11Z)/0:0/18:0/24:1(11Z)); enzyme: Cardiolipin-specific deacylase 1, mitochondrial; found in 2 microbes, among them Saccharomyces cerevisiae, Schizosaccharomyces pombe; source RHEA
CL(15:1(11Z)/15:1(11Z)/18:0/24:1(9Z)) => 2-MLCL(15:1(11Z)/0:0/18:0/24:1(9Z)); enzyme: Cardiolipin-specific deacylase 1, mitochondrial; found in 2 microbes, among them Saccharomyces cerevisiae, Schizosaccharomyces pombe; source RHEA
CL(15:1(11Z)/15:1(11Z)/18:1(11Z)/20:0) => 2-MLCL(15:1(11Z)/0:0/18:1(11Z)/20:0); enzyme: Cardiolipin-specific deacylase 1, mitochondrial; found in 2 microbes, among them Saccharomyces cerevisiae, Schizosaccharomyces pombe; source RHEA
CL(15:1(11Z)/15:1(11Z)/18:1(11Z)/20:1(11Z)) => 2-MLCL(15:1(11Z)/0:0/18:1(11Z)/20:1(11Z)); enzyme: Cardiolipin-specific deacylase 1, mitochondrial; found in 2 microbes, among them Saccharomyces cerevisiae, Schizosaccharomyces pombe; source RHEA
CL(15:1(11Z)/15:1(11Z)/18:1(11Z)/20:1(13Z)) => 2-MLCL(15:1(11Z)/0:0/18:1(11Z)/20:1(13Z)); enzyme: Cardiolipin-specific deacylase 1, mitochondrial; found in 2 microbes, among them Saccharomyces cerevisiae, Schizosaccharomyces pombe; source RHEA
CL(15:1(11Z)/15:1(11Z)/18:1(11Z)/22:0) => 2-MLCL(15:1(11Z)/0:0/18:1(11Z)/22:0); enzyme: Cardiolipin-specific deacylase 1, mitochondrial; found in 2 microbes, among them Saccharomyces cerevisiae, Schizosaccharomyces pombe; source RHEA
CL(15:1(11Z)/15:1(11Z)/18:1(11Z)/22:1(11Z)) => 2-MLCL(15:1(11Z)/0:0/18:1(11Z)/22:1(11Z)); enzyme: Cardiolipin-specific deacylase 1, mitochondrial; found in 2 microbes, among them Saccharomyces cerevisiae, Schizosaccharomyces pombe; source RHEA
CL(15:1(11Z)/15:1(11Z)/18:1(11Z)/22:1(9Z)) => 2-MLCL(15:1(11Z)/0:0/18:1(11Z)/22:1(9Z)); enzyme: Cardiolipin-specific deacylase 1, mitochondrial; found in 2 microbes, among them Saccharomyces cerevisiae, Schizosaccharomyces pombe; source RHEA
CL(15:1(11Z)/15:1(11Z)/18:1(11Z)/24:0) => 2-MLCL(15:1(11Z)/0:0/18:1(11Z)/24:0); enzyme: Cardiolipin-specific deacylase 1, mitochondrial; found in 2 microbes, among them Saccharomyces cerevisiae, Schizosaccharomyces pombe; source RHEA
CL(15:1(11Z)/15:1(11Z)/18:1(11Z)/24:1(11Z)) => 2-MLCL(15:1(11Z)/0:0/18:1(11Z)/24:1(11Z)); enzyme: Cardiolipin-specific deacylase 1, mitochondrial; found in 2 microbes, among them Saccharomyces cerevisiae, Schizosaccharomyces pombe; source RHEA
CL(15:1(11Z)/15:1(11Z)/18:1(11Z)/24:1(9Z)) => 2-MLCL(15:1(11Z)/0:0/18:1(11Z)/24:1(9Z)); enzyme: Cardiolipin-specific deacylase 1, mitochondrial; found in 2 microbes, among them Saccharomyces cerevisiae, Schizosaccharomyces pombe; source RHEA
CL(15:1(11Z)/15:1(11Z)/18:1(9Z)/20:0) => 2-MLCL(15:1(11Z)/0:0/18:1(9Z)/20:0); enzyme: Cardiolipin-specific deacylase 1, mitochondrial; found in 2 microbes, among them Saccharomyces cerevisiae, Schizosaccharomyces pombe; source RHEA
CL(15:1(11Z)/15:1(11Z)/18:1(9Z)/20:1(11Z)) => 2-MLCL(15:1(11Z)/0:0/18:1(9Z)/20:1(11Z)); enzyme: Cardiolipin-specific deacylase 1, mitochondrial; found in 2 microbes, among them Saccharomyces cerevisiae, Schizosaccharomyces pombe; source RHEA

Reaction type: Deacylation